Organism: Escherichia coli K-12
Assembly: Heteropentamer

Components:
nikC (Nickel transport system permease protein NikC, UniProt P0AFA9), 1 copy
nikA (Nickel-binding periplasmic protein, UniProt P33590), 1 copy
nikB (Nickel transport system permease protein NikB, UniProt P33591), 1 copy
nikD (Nickel import ATP-binding protein NikD, UniProt P33593), 1 copy
nikE (Nickel import ATP-binding protein NikE, UniProt P33594), 1 copy

Ligands: Nickel (CHEBI:60248)
EC: 7.2.2.11
Rhea reactions: RHEA:15557
Evidence: biological system reconstruction evidence based on inference from background scientific knowledge used in manual assertion (ECO:0005547)
References: PMID 22885853, PMID 18634750

Complex: Nickel ABC transporter complex
Complex Portal accession: CPX-4348
Also called: nikABCDE complex

High affinity nickel transporter. Transport observed in the presence of L- (but not D-) histidine, as Ni-(L-His)2, suggesting that nickel-speciation in different growth environments may affect the mechanism of nickel transport. Member of the ATP-binding cassette (ABC) superfamily of transporters, prokaryote-type (PK-type) subfamily. The nik operon is expressed under anaerobic growth conditions

Properties: ATP-binding cassette (ABC) transporters are integral membrane proteins that actively transport molecules across the lipid membrane against a concentration gradient, using the energy derived from the hydrolysis of ATP. ABC transporters are composed of two transmembrane domains (TMDs) which are the integral membrane proteins and two nucleotide binding domain (NBDs) proteins associated with the TMDs on one side of the membrane. The TMDs form the transport channel and consist of several membrane-spanning alpha-helices. The NBDs bind and hydrolyse ATP. ATP binding induces conformational changes in the NBDs, forcing them into closer contact and forming the characteristic nucleotide sandwich dimer. This then causes a conformational change in the TMDs which results in the opening of the transport channel. The PK-type ABC transporters are importers that require additional periplasmic binding proteins to recruit substrates from the extracellular space and deliver them to the core transporter. Typically each component in PK-type ABC transporters is a separate protein, arising from an individual gene in an operon coding for the complete transporter.

Gene Ontology: ATPase-coupled nickel transmembrane transporter activity (GO:0015413); ATP binding (GO:0005524); nickel cation binding (GO:0016151); nickel cation import across plasma membrane (GO:0098716); high-affinity nickel cation transmembrane transporter activity (GO:0044750); ATP-binding cassette (ABC) transporter complex, substrate-binding subunit-containing (GO:0055052); membrane (GO:0016020)